O1a-O2x:*-C8y:C8y-C8y; O1a-O2x:*-C8y:C8y-C8y
KEGG reaction class RC00993 (atom-type changes at the reaction centre, the different atoms and the matched atoms)

[Substrate-product pairs]
* Catechol / Dibenzo[1,4]dioxin-2,3-dione
* (S)-N-Methylcoclaurine / Tubocurarine
* (S)-N-Methylcoclaurine / (+)-Tetrandrine

[Reactions]
* 4 Catechol + 3 Oxygen <=> 6 H2O + 2 Dibenzo[1,4]dioxin-2,3-dione (R00080)
* (S)-N-Methylcoclaurine + (R)-N-Methylcoclaurine <=> Tubocurarine (R08458)
* 2 (S)-N-Methylcoclaurine <=> (+)-Tetrandrine (R08459)

[Pathways]
* Isoquinoline alkaloid biosynthesis (rn00950)
